Organism: Homo sapiens
Source: CellChatDB v2

Ligand -> receptor pairs (+ joins subunits):
- HCRT -> HCRTR1 (secreted signaling; KEGG: hsa04080)
- HCRT -> HCRTR2 (secreted signaling; KEGG: hsa04080)

Ligand-side genes: HCRT (Hypocretin neuropeptide precursor)
Receptor genes: HCRTR1 (Orexin/Hypocretin receptor type 1); HCRTR2 (Orexin receptor type 2)

Signalling family: HCRT signalling